lncRNA: pcgem1 (PCGEM1 prostate-specific transcript)
Species: Homo sapiens
Database: OmniPath curated lncRNA targets

Targets, direction not stated (2):
- PARP1 (poly(ADP-ribose) polymerase 1): ncRDeathDB; PMID 16569192
- CASP7 (caspase 7): ncRDeathDB; PMID 16569192
